Pathway: L-valine biosynthesis
Organism: Aliivibrio salmonicida (strain LFI1238) (Vibrio salmonicida (strain LFI1238))

Class: Amino-acid biosynthesis

Sub-pathway: L-valine from pyruvate
Step 2 of 4: Ketol-acid reductoisomerase (NADP(+)), gene ilvC (VSAL_I0087), UniProt B6EP33, EC 1.1.1.86
  (2R)-2,3-dihydroxy-3-methylbutanoate + NADP(+) = (2S)-2-acetolactate + NADPH + H(+) [RHEA:22068]
  (2R,3R)-2,3-dihydroxy-3-methylpentanoate + NADP(+) = (S)-2-ethyl-2-hydroxy-3-oxobutanoate + NADPH + H(+) [RHEA:13493]
  Cofactors: Mg(2+)
  Evidence for the pathway: by sequence model
